gpc1a (ZFIN:ZDB-GENE-051120-147)
GO-CAM causal activity model. Organism: Danio rerio.

Annotated activities:
- gpc1a acts causally upstream of or within intrahepatic bile duct development [mutant phenotype: PMID 23336978]
- gpc1a acts causally upstream of or within common bile duct development [mutant phenotype: PMID 23336978]